Organism: Pseudomonas aeruginosa PAO1
Location: Outer Membrane
General function: transport, carbohydrate transport
Specific function: transporter activity

## Gene Ontology
Function: transporter activity
Process: transport; carbohydrate transport

Protein: Glucose/carbohydrate outer membrane porin OprB precursor D1; carbohydrate-selective porin OprB (oprB, PA3186)